# SLN (sarcolipin)

Organism: Homo sapiens
Source: PhosphoSitePlus regulatory sites

Modified sites with a known effect (1):
- T5 phosphorylation: ___MGINtRELFLNF | domain Sarcolipin | function: molecular association, regulation; protein conformation | protein binding: ATP2A1 (disrupted) | note: Decrease correlation between N-Terminal and C-Terminal domains; in vitro; Pentameric phospho-SLN promotes penetration of monovalent and divalent ions through the channel. | PMID 23455424; 27378083; 32668157

Protein type: Endoplasmic reticulum; Membrane protein, integral
UniProt: O00631
